Codeine and morphine metabolism
Homo sapiens pathway, WikiPathways WP1604
Classified as: codeine and morphine drug pathway; hepatocyte; drug pathway; xenobiotics biodegradation pathway; Gilbert syndrome

The principal pathways for the metabolism of codeine occur in the liver, although some metabolism occurs in the intestine and brain. Approximately 50-70% of codeine is converted to codeine-6-glucuronide by UGT2B7. Codeine-6-glucuronide has a similar affinity to codeine for the mu-opioid receptor, coded for by the OPRM1 gene. Approximately 10-15% of codeine is N-demethylated to norcodeine by CYP3A4. Norcodeine also has a similar affinity to codeine for the mu-opioid receptor. Between 0-15% of codeine is O-demethylated to morphine, the most active metabolite, which has a 200 fold greater affinity for the mu-opioid receptor compared to codeine. This metabolic reaction is performed by CYP2D6.

Approximately 60% of morphine is glucuronidated to morphine-3-glucuronide (M3G) while 5-10% is glucuronidated to morphine-6-glucuronide (M6G). These reactions are principally catalyzed by UGT2B7 in the liver. UGT1A1 may have a minor role in the formation of M3G, and UGT1A1 and UGT1A8 are capable of catalyzing the formation of M6G in vitro and so contribute to this pathway, although UGT1A8 is minimally expressed in the liver and so is not depicted here. M6G has a higher affinity for OPRM1 than morphine and M3G and so the ratio of morphine to M6G is considered an important indicator of analgesic effect.

Transporters are also depicted in this pathway, as they influence the clearance of codeine, morphine, and their metabolites. Some of the evidence for the involvement of these transporters was derived from experiments done in mice and may or may not be translatable to human pharmacokinetics. The transporters present at the blood-brain barrier, not depicted in this pathway, as well as metabolic enzymes and transporters in the brain and GI tract, likely also play an important role in the pharmacokinetics of codeine and morphine.

A disease linked to this pathway is Gilbert syndrome (visualised in pink), which is characterized by impaired glucuronidation due to a polymorphism in the gene encoding UGT1A1.

Interactions (the order is not curated; it follows the arrows of the diagram):
1. Codeine -> Morphine (catalysed by CYP2D7P1 (LOC105377203), CYP2D6; PMID 2049245, 1867957, 18781855, 16778732)
2. Codeine -> Norcodeine (catalysed by CYP3A4)
3. Codeine -> Codeine-6-glucuronide (catalysed by UGT2B4, UGT2B7; PMID 9010622)
4. Morphine => Normorphine (catalysed by (CYP3A4, CYP2C8); PMID 16778732)
5. Morphine => Morphine-6-glucuronide (catalysed by (UGT2B7, UGT1A1); PMID 8841154, 18187562)
6. Morphine => Morphine-3-glucuronide (catalysed by UGT2B7, (UGT1A3, UGT1A6, UGT1A8, UGT1A9, UGT1A10), UGT1A1; PMID 16778732, 12185559)
7. Morphine-6-glucuronide is linked to Morphine-6-glucuronide (catalysed by (SLCO1B1, ABCC2, ABCB1, ABCC3))
8. Morphine-6-glucuronide -> [Elimination via bile]
9. Morphine-3-glucuronide is linked to Morphine-3-glucuronide (catalysed by (SLCO1B1, ABCC2, ABCB1, ABCC3))
10. Morphine-3-glucuronide -> [Elimination via bile]
11. Codeine-6-glucuronide is linked to Codeine-6-glucuronide (catalysed by (SLCO1B1, ABCC2, ABCB1, ABCC3))
12. Codeine-6-glucuronide -> [Elimination via bile]
13. UGT1A1 -> Gilbert syndrome (dashed line; PMID 12895198)

Genes and proteins (16): CYP3A4, CYP2D6, UGT2B7, SLCO1B1, UGT1A1, ABCC2, ABCB1, LOC105377203, ABCC3, CYP2C8, UGT1A3, UGT1A6, UGT1A8, UGT1A9, UGT1A10, UGT2B4

Metabolites: Codeine, Normorphine, Morphine-3-glucuronide, Codeine-6-glucuronide, Morphine, Morphine-6-glucuronide, Norcodeine

Linked pathways: Elimination via bile
Diagram labels: Liver cell
Notes on components:
- CYP3A4: N-demethylation
- CYP2D6: O-dealkylation
- UGT2B7: major enzyme involved
- Morphine-3-glucuronide: Iinactive metabolite, a.k.a. M3G
- CYP3A4: N-demethylation, major protein
Literature for components:
- CYP3A4: PMID 15625333
- CYP2D6: PMID 1782973, 15625333, 16778732
- UGT2B7: PMID 12920168, 11186130, 12811366, 17724700, 18622261
- UGT2B7: PMID 16778732
- Norcodeine: PMID 8818573
- CYP2D7P1 (LOC105377203): PMID 15051713
- CYP2C8: PMID 16778732
- UGT2B4: PMID 16778732
References:
- Coffman BL et al. (1997) Human UGT2B7 catalyzes morphine glucuronidation. Drug Metab Dispos. PMID 9010622
- Skarke C et al. (2003) Pharmacokinetics of morphine are not altered in subjects with Gilbert's syndrome. Br J Clin Pharmacol. PMID 12895198
- Court MH et al. (2003) Evaluation of 3'-azido-3'-deoxythymidine, morphine, and codeine as probe substrates for UDP-glucuronosyltransferase 2B7 (UGT2B7) in human liver microsomes: specificity and influence of the UGT2B7*2 polymorphism. Drug Metab Dispos. PMID 12920168
- Bourasset F et al. (2003) Evidence for an active transport of morphine-6-beta-d-glucuronide but not P-glycoprotein-mediated at the blood-brain barrier. J Neurochem. PMID 12950465
- Ohno S et al. (2008) Contribution of UDP-glucuronosyltransferase 1A1 and 1A8 to morphine-6-glucuronidation and its kinetic properties. Drug Metab Dispos. PMID 18187562
- Maurer HH et al. (2006) Toxicokinetics of drugs of abuse: current knowledge of the isoenzymes involved in the human metabolism of tetrahydrocannabinol, cocaine, heroin, morphine, and codeine. Ther Drug Monit. PMID 16778732
- Pai HV et al. (2004) A frameshift mutation and alternate splicing in human brain generate a functional form of the pseudogene cytochrome P4502D7 that demethylates codeine to morphine. J Biol Chem. PMID 15051713
- Bhasker CR et al. (2000) Genetic polymorphism of UDP-glucuronosyltransferase 2B7 (UGT2B7) at amino acid 268: ethnic diversity of alleles and potential clinical significance. Pharmacogenetics. PMID 11186130
- Chen ZR et al. (1991) Disposition and metabolism of codeine after single and chronic doses in one poor and seven extensive metabolisers. Br J Clin Pharmacol. PMID 2049245
- Xie R et al. (1999) The role of P-glycoprotein in blood-brain barrier transport of morphine: transcortical microdialysis studies in mdr1a (-/-) and mdr1a (+/+) mice. Br J Pharmacol. PMID 10516633
- Darbari DS et al. (2008) UGT2B7 promoter variant -840G>A contributes to the variability in hepatic clearance of morphine in patients with sickle cell disease. Am J Hematol. PMID 17724700
- Caraco Y et al. (1996) Microsomal codeine N-demethylation: cosegregation with cytochrome P4503A4 activity. Drug Metab Dispos. PMID 8818573
- Madadi P et al. (2009) Pharmacogenetics of neonatal opioid toxicity following maternal use of codeine during breastfeeding: a case-control study. Clin Pharmacol Ther. PMID 18719619
- Desmeules J et al. (1991) Impact of environmental and genetic factors on codeine analgesia. Eur J Clin Pharmacol. PMID 1782973
- Loetsch J et al. (1996) Pharmacokinetics of morphine and its glucuronides after intravenous infusion of morphine and morphine-6-glucuronide in healthy volunteers. Clin Pharmacol Ther. PMID 8841154
- Milne RW et al. (1996) The disposition of morphine and its 3- and 6-glucuronide metabolites in humans and animals, and the importance of the metabolites to the pharmacological effects of morphine. Drug Metab Rev. PMID 8875123
- Koren G et al. (2006) Pharmacogenetics of morphine poisoning in a breastfed neonate of a codeine-prescribed mother. Lancet. PMID 16920476
- Loetsch J et al. (2004) Genetic predictors of the clinical response to opioid analgesics: clinical utility and future perspectives. Clin Pharmacokinet. PMID 15530129
- Madadi P et al. (2008) Pharmacogenetic insights into codeine analgesia: implications to pediatric codeine use. Pharmacogenomics. PMID 18781855
- Holthe M et al. (2002) Morphine glucuronide-to-morphine plasma ratios are unaffected by the UGT2B7 H268Y and UGT1A1*28 polymorphisms in cancer patients on chronic morphine therapy. Eur J Clin Pharmacol. PMID 12185559
- Yue QY et al. (1991) Pharmacokinetics of codeine and its metabolites in Caucasian healthy volunteers: comparisons between extensive and poor hydroxylators of debrisoquine. Br J Clin Pharmacol. PMID 1867957
- Innocenti F et al. (2008) Single nucleotide polymorphism discovery and functional assessment of variation in the UDP-glucuronosyltransferase 2B7 gene. Pharmacogenet Genomics. PMID 18622261
- Sawyer MB et al. (2003) A pharmacogenetic study of uridine diphosphate-glucuronosyltransferase 2B7 in patients receiving morphine. Clin Pharmacol Ther. PMID 12811366
- Zelcer N et al. (2005) Mice lacking multidrug resistance protein 3 show altered morphine pharmacokinetics and morphine-6-glucuronide antinociception. Proc Natl Acad Sci U S A. PMID 15886284
- Gasche Y et al. (2004) Codeine intoxication associated with ultrarapid CYP2D6 metabolism. N Engl J Med. PMID 15625333
- Meineke I et al. (2002) Pharmacokinetic modelling of morphine, morphine-3-glucuronide and morphine-6-glucuronide in plasma and cerebrospinal fluid of neurosurgical patients after short-term infusion of morphine. Br J Clin Pharmacol. PMID 12492606